dulaglutide
organism not stated, Comparative Toxicogenomics Database, MeSH C555680

Interactions in context:
- dulaglutide binds to and results in increased activity of GLP1R protein (PMID 32004530)
